EC 2.7.1.58: 2-dehydro-3-deoxygalactonokinase (BRENDA)
Reaction: ATP + 2-dehydro-3-deoxy-D-galactonate = ADP + 2-dehydro-3-deoxy-6-phospho-D-galactonate
Class: Transferases > Transferring phosphorus-containing groups > Phosphotransferases with an alcohol group as acceptor
Synonyms: 2-keto-3-deoxygalactonate kinase (phosphorylating), 2-keto-3-deoxygalactonokinase, 2-keto-3-deoxygluconate kinase, 2-oxo-3-deoxy-D-galactonate kinase, 2-oxo-3-deoxygalactonate kinase, KDGal kinase, KDGalA kinase, KDGK-2
BRENDA pathways: degradation of sugar acids
KEGG pathways: Galactose metabolism
MetaCyc pathways: D-galactonate degradation; L-glucose degradation

Deacon, J.; Cooper, R.A. D-Galactonate utilisation by enteric bacteria. The catabolic pathway in Escherichia coli (1977), FEBS Lett., 77, 201-205.
Organisms: Escherichia coli, Salmonella enterica subsp. enterica serovar Typhimurium, Salmonella enterica subsp. enterica serovar Typhimurium LT-12, Escherichia coli K10
Protein: strains NCTC 9001(neotype), B, Crookes, K10, PA309, X289, DF 1070 gnd edd and A1201 kga [Escherichia coli]; LT-2 [Salmonella enterica subsp. enterica serovar Typhimurium]
Natural substrates and products: ATP + 2-dehydro-3-deoxy-D-galactonate -> ADP + 2-dehydro-3-deoxy-6-phosphogalactonate [Salmonella enterica subsp. enterica serovar Typhimurium, Salmonella enterica subsp. enterica serovar Typhimurium LT-12]; ATP + 2-dehydro-3-deoxy-D-galactonate -> ADP + 2-dehydro-3-deoxy-6-phosphogalactonate (exogenous galactonate catabolism) [Escherichia coli, Escherichia coli K10]
Substrates and products: ATP + 2-dehydro-3-deoxy-D-galactonate -> ADP + 2-dehydro-3-deoxy-6-phosphogalactonate [Escherichia coli, Escherichia coli K10]; enzyme only present in galactonate grown cells, can not be detected in glycerol-, gluconate-, or galactose-grown cells [Salmonella enterica subsp. enterica serovar Typhimurium, Escherichia coli, Salmonella enterica subsp. enterica serovar Typhimurium LT-12, Escherichia coli K10]
Specific activity: 0.06 µmol/min/mg [Salmonella enterica subsp. enterica serovar Typhimurium]; 0.18 µmol/min/mg (strain Crookes) [Escherichia coli]; 0.24 µmol/min/mg (strain K10) [Escherichia coli]
Storage: 4°C, 50 mM imidazole-HCl, 0.5 mM DTT, 0.6 mM FeSO4 buffer, pH 7.0, remains stable after 4 days [Escherichia coli]
Purification: partial [Escherichia coli]

Szumilo, T. Pathway for D-galactonate catabolism in nonpathogenic mycobacteria (1981), J. Bacteriol., 148, 368-370.
Organisms: Mycobacterium butyricum
Specific activity: 0.086 µmol/min/mg
Purification: partial
Names used: KDGal kinase

Stouthamer, A.H. Glucose and galactose metabolism in Gluconobacter liquefaciens (1961), Biochim. Biophys. Acta, 48, 484-500.
Organisms: Gluconacetobacter liquefaciens
Natural substrates and products: ATP + 2-dehydro-3-deoxy-D-galactonate -> ADP + 2-dehydro-3-deoxy-6-phosphogalactonate
Substrates and products: induced by growth on galactose medium
Localisation: membrane (protoplasmic)
Purification: partial

Brechtel, E.; Huwig, A.; Giffhorn, F. L-Glucitol catabolism in Stenotrophomonas maltophilia Ac (2002), Appl. Environ. Microbiol., 68, 582-587.
Organisms: Stenotrophomonas maltophilia
Protein: Ac, (DSM 14322), previously named Pseudomonas sp. strain Ac
Natural substrates and products: ATP + 2-dehydro-3-deoxy-D-galactonate -> ADP + 2-dehydro-3-deoxy-6-phosphogalactonate (L-glucitol catabolism)
Substrates and products: ATP + 2-dehydro-3-deoxy-D-galactonate -> ADP + 2-dehydro-3-deoxy-6-phosphogalactonate
Specific activity: 0.04 µmol/min/mg (in presence of KDGalA 6-P aldolase)
Names used: KDGalA kinase

Michalska, K.; Cuff, M.E.; Tesar, C.; Feldmann, B.; Joachimiak, A. Structure of 2-oxo-3-deoxygalactonate kinase from Klebsiella pneumoniae (2011), Acta Crystallogr. Sect. D, 67, 678-689.
Organisms: Klebsiella pneumoniae, Klebsiella pneumoniae MGH 78578
Protein: dgoK (A6TFZ6) (subsp. pneumoniae) [Klebsiella pneumoniae, Klebsiella pneumoniae MGH 78578]
Natural substrates and products: ATP + 2-dehydro-3-deoxy-D-galactonate -> ADP + 2-dehydro-3-deoxy-6-phospho-D-galactonate [Klebsiella pneumoniae, Klebsiella pneumoniae MGH 78578]
Cofactors: ATP [Klebsiella pneumoniae]
Metals and ions: Mg2+ (required) [Klebsiella pneumoniae]
Function: evolution (the enzyme belongs to the ASKHA (acetate and sugar kinases/hsc70/actin) family of phosphotransferases, ASKHA signature motifs in KDGal kinase, overview) [Klebsiella pneumoniae]; metabolism (the 2-oxo-3-deoxygalactonate kinase catalyzes the penultimate step of an alternative route of D-galactose assimilation, the so-called De Ley-Doudoroff pathway, in which D-galactose is metabolized into pyruvate and D-glyceraldehyde 3-phosphate in five consecutive reactions carried out by specific enzymes. The pathway involves the phosphorylation of 2-oxo-3-deoxygalactonate to 2-oxo-3-deoxygalactonate 6-phosphate catalyzed by the enzyme with ATP serving as a phosphoryl-group donor. Comparison with other D-galactose metabolic pathways, overview. 2-oxo-3-deoxygalactonate 6-phosphate decomposes into puruvate and D-glyceraldehyde 3-phosphate, both products are utilized by the glycolytic pathway) [Klebsiella pneumoniae]; the putative substrate-binding site is created mostly by the N-terminal domain, substrate binding includes the conserved Tyr78 from loop L6, His141 and Lys143 from L15, as well as Glu119 from the H4 helix, nucleotide-binding site structure, overview [Klebsiella pneumoniae]
Subunits: the enzyme is composed of two alpha/betaa domains [Klebsiella pneumoniae]
Molecular weight: 31100 Da (el filtration, recombinant detagged enzyme) [Klebsiella pneumoniae]
Crystal structure: purified recombinant wild-type and mselenomethionine-labeled enzymes, sitting-drop vapor-diffusion, mixing of 0.0004 ml of 30 mg/m protein in 20 mM HEPES, pH 8.0, 250 mM NaCl, and 2 mM dithiothreitol, with 0.0004 ml of crystallization solution containing 0.1 M magnesium formate, 15%(w/v) PEG 3350, equilibration against 0.135 ml of crystallization solution, at 4°C or 24°C, method optimization, X-ray diffraction structure determination and analysis at 2.1 A resolution [Klebsiella pneumoniae]
Cloning: expression in Escherichia coli strain BL21 (DE3) from plasmid pRK1037 harboring a fusion protein construct containing an N-terminal maltose-binding protein followed by a tobacco vein mottling virus protease cleavage site, a His6 -tag, a TEV protease cleavage site and the target protein 2-oxo-3-deoxygalactonate kinase [Klebsiella pneumoniae]
Purification: recombinant N-terminally maltose-binding protein fused , His6 -tagged enzyme from Escherichia coli strain BL21 (DE3) by amylose and nickel affinity chromatographies interveined by the cleavage of the tags, to homogeneity, followed by ultrafiltration [Klebsiella pneumoniae]
Names used: 2-oxo-3-deoxy-D-galactonate kinase [Klebsiella pneumoniae]; 2-oxo-3-deoxygalactonate kinase [Klebsiella pneumoniae]; KDGal kinase [Klebsiella pneumoniae]

Pickl, A.; Johnsen, U.; Archer, R.; Schönheit, P. Identification and characterization of 2-keto-3-deoxygluconate kinase and 2-keto-3-deoxygalactonate kinase in the haloarchaeon Haloferax volcanii (2014), FEMS Microbiol. Lett., 361, 76-83.
Organisms: Haloferax volcanii
Protein: kdgK2 (D4GR05)
Natural substrates and products: ATP + 2-dehydro-3-deoxy-D-galactonate -> ADP + 2-dehydro-3-deoxy-6-phospho-D-galactonate
Substrates and products: 2-dehydro-3-deoxy-D-gluconate is a weak substrate
KM: 0.2 mM for 2-dehydro-3-deoxy-D-galactonate (at pH 8.0 and 42°C); 0.3 mM for ATP (at pH 8.0 and 42°C)
kcat/KM: 432 mM-1 s-1 for 2-dehydro-3-deoxy-D-galactonate (at pH 8.0 and 42°C)
Subunits: homohexamer (6 * 35000, SDS-PAGE); homohexamer (6 * 38000, CTAB-PAGE)
Molecular weight: 35000 Da (6 * 35000, SDS-PAGE); 38000 Da; 194000 Da (gel filtration)
Purification: Ni-NTA column chromatography and gel filtration
Names used: 2-keto-3-deoxygluconate kinase; KDGal kinase; KDGK-2

Taestensen, J.B.; Johnsen, U.; Reinhardt, A.; Ortjohann, M.; Schoenheit, P. D-galactose catabolism in archaea operation of the DeLey-Doudoroff pathway in Haloferax volcanii (2020), FEMS Microbiol. Lett., 367, fnaa029 .
Organisms: Haloferax volcanii, Haloferax volcanii ATCC 29605, Haloferax volcanii DS2, Haloferax volcanii DSM 3757, Haloferax volcanii H26, Haloferax volcanii JCM 8879, Haloferax volcanii NBRC 14742, Haloferax volcanii NCIMB 2012, Haloferax volcanii VKM B-1768
Protein: kdgK2 (D4GR05) [Haloferax volcanii, Haloferax volcanii ATCC 29605, Haloferax volcanii DS2, Haloferax volcanii DSM 3757, Haloferax volcanii H26, Haloferax volcanii JCM 8879, Haloferax volcanii NBRC 14742, Haloferax volcanii NCIMB 2012, Haloferax volcanii VKM B-1768]
Natural substrates and products: ATP + 2-dehydro-3-deoxy-D-galactonate -> ADP + 2-dehydro-3-deoxy-6-phospho-D-galactonate [Haloferax volcanii, Haloferax volcanii NCIMB 2012, Haloferax volcanii JCM 8879, Haloferax volcanii H26, Haloferax volcanii DS2, Haloferax volcanii DSM 3757, Haloferax volcanii ATCC 29605, Haloferax volcanii NBRC 14742, Haloferax volcanii VKM B-1768]
Substrates and products: ATP + 2-dehydro-3-deoxy-D-gluconate -> ADP + 2-dehydro-3-deoxy-6-phospho-D-gluconate [Haloferax volcanii, Haloferax volcanii NCIMB 2012, Haloferax volcanii JCM 8879, Haloferax volcanii H26, Haloferax volcanii DS2, Haloferax volcanii DSM 3757, Haloferax volcanii ATCC 29605, Haloferax volcanii NBRC 14742, Haloferax volcanii VKM B-1768]
KM: 0.2 mM for 2-dehydro-3-deoxy-D-galactonate (pH and temperature not specified in the publication) [Haloferax volcanii]; 0.3 mM for ATP (pH and temperature not specified in the publication) [Haloferax volcanii]; 8.8 mM for 2-dehydro-3-deoxy-D-gluconate (pH and temperature not specified in the publication) [Haloferax volcanii]
kcat/KM: 8 mM-1 s-1 for 2-dehydro-3-deoxy-D-gluconate (pH and temperature not specified in the publication) [Haloferax volcanii]; 432 mM-1 s-1 for 2-dehydro-3-deoxy-D-galactonate (pH and temperature not specified in the publication) [Haloferax volcanii]
Specific activity: 0.148 µmol/min/mg (purified recombinant enzyme, pH 8.0, 42°C) [Haloferax volcanii]; 148 µmol/min/mg (substrate: 2-dehydro-3-deoxy-D-galactonate, pH and temperature not specified in the publication) [Haloferax volcanii]
Function: malfunction (growth studies with knock-out mutants indicate the functional involvement of galactose dehydrogenase, galactonate dehydratase, and KDPGal aldolase in D-galactose degradation) [Haloferax volcanii]; malfunction (the deletion mutant does not grow on D-galactose) [Haloferax volcanii]; metabolism (a cluster of genes encoding putative enzymes of the DeLey-Doudoroff pathway for D-galactose degradation including galactose dehydrogenase, galactonate dehydratase, 2-keto-3-deoxygalactonate kinase and 2-keto-3-deoxy-6-phosphogalactonate (KDPGal) aldolase is involved in D-galactose degradation. The transcriptional regulator GacR is an activator of genes of the DeLey-Doudoroff pathway) [Haloferax volcanii]; metabolism (the enzyme is part of the De Ley-Doudoroff pathway) [Haloferax volcanii]; physiological function (the enzyme is required for D-galactose degradation via the DeLey-Doudoroff pathway in the domain of archaea) [Haloferax volcanii]
Expression: up-regulated (transcriptional regulator GacR is an activator of genes of the DeLey-Doudoroff pathway including the gene that encodes 2-keto-3-deoxygalactonate kinase) [Haloferax volcanii]
Source tissue: culture condition:D-galactose-grown cell [Haloferax volcanii]
Subunits: hexamer (6 * 34000, calculated from sequence) [Haloferax volcanii]
Molecular weight: 194000 Da [Haloferax volcanii]
pH optimum: 8 (assay at) [Haloferax volcanii]
Temperature optimum: 42 °C (assay at) [Haloferax volcanii]
Cloning: gene kdgK1, recombinant overexpression in Haloferax volcanii strain H1209 [Haloferax volcanii]
Purification: recombinant enzyme from Haloferax volcanii strain H1209 [Haloferax volcanii]
Names used: 2-keto-3-deoxygalactonate kinase [Haloferax volcanii]; HVO A0328 [Haloferax volcanii]; HVO_A0328 [Haloferax volcanii]; KDGal kinase [Haloferax volcanii]; KDGK2 (UniProt) [Haloferax volcanii]